monomethylarsonic acid (part 1 of 5)
Mus musculus, Comparative Toxicogenomics Database, MeSH C020300

Monomethylarsonic acid results in increased expression of mRNA:
- Afp, Cyp3a25, Egr1, Fgf2, Gsta2, Hmox1, Igfbp1 (PMID 15345372)

Monomethylarsonic acid results in decreased expression of mRNA:
- Gzma, Traf3 (PMID 15345372)

Interactions in context:
- [sodium arsenate co-treated with sodium arsenite co-treated with monomethylarsonic acid co-treated with Cacodylic Acid] results in decreased expression of A2ML1 mRNA (PMID 34876320)
- [sodium arsenate co-treated with sodium arsenite co-treated with monomethylarsonic acid co-treated with Cacodylic Acid] results in increased expression of AACS mRNA (PMID 34876320)
- [sodium arsenate co-treated with sodium arsenite co-treated with monomethylarsonic acid co-treated with Cacodylic Acid] results in increased expression of AARD mRNA (PMID 34876320)
- [sodium arsenate co-treated with sodium arsenite co-treated with monomethylarsonic acid co-treated with Cacodylic Acid] results in increased expression of AB124611 mRNA (PMID 34876320)
- [sodium arsenate co-treated with sodium arsenite co-treated with monomethylarsonic acid co-treated with Cacodylic Acid] results in increased expression of ABCG3 mRNA (PMID 34876320)
- [sodium arsenate co-treated with sodium arsenite co-treated with monomethylarsonic acid co-treated with Cacodylic Acid] results in increased expression of ACAP1 mRNA (PMID 34876320)
- [sodium arsenate co-treated with sodium arsenite co-treated with monomethylarsonic acid co-treated with Cacodylic Acid] results in increased expression of ACOT1 mRNA (PMID 34876320)
- [sodium arsenate co-treated with sodium arsenite co-treated with monomethylarsonic acid co-treated with Cacodylic Acid] results in increased expression of ACOT12 mRNA (PMID 34876320)
- [sodium arsenate co-treated with sodium arsenite co-treated with monomethylarsonic acid co-treated with Cacodylic Acid] results in increased expression of ACOX2 mRNA (PMID 34876320)
- [sodium arsenate co-treated with sodium arsenite co-treated with monomethylarsonic acid co-treated with Cacodylic Acid] results in decreased expression of ACRBP mRNA (PMID 34876320)
- [sodium arsenate co-treated with sodium arsenite co-treated with monomethylarsonic acid co-treated with Cacodylic Acid] results in decreased expression of ADAMTS4 mRNA (PMID 34876320)
- [sodium arsenate co-treated with sodium arsenite co-treated with monomethylarsonic acid co-treated with Cacodylic Acid] results in increased expression of ADAMTS6 mRNA (PMID 34876320)
- [sodium arsenate co-treated with sodium arsenite co-treated with monomethylarsonic acid co-treated with Cacodylic Acid] results in increased expression of ADGRG1 mRNA (PMID 34876320)
- [sodium arsenate co-treated with sodium arsenite co-treated with monomethylarsonic acid co-treated with Cacodylic Acid] results in decreased expression of ADM mRNA (PMID 34876320)
- [sodium arsenate co-treated with sodium arsenite co-treated with monomethylarsonic acid co-treated with Cacodylic Acid] results in decreased expression of ADRA2B mRNA (PMID 34876320)
- [sodium arsenate co-treated with sodium arsenite co-treated with monomethylarsonic acid co-treated with Cacodylic Acid] results in increased expression of ADRB1 mRNA (PMID 34876320)
- [sodium arsenate co-treated with sodium arsenite co-treated with monomethylarsonic acid co-treated with Cacodylic Acid] results in decreased expression of ADRB2 mRNA (PMID 34876320)
- [sodium arsenate co-treated with sodium arsenite co-treated with monomethylarsonic acid co-treated with Cacodylic Acid] results in increased expression of AFF3 mRNA (PMID 34876320)
- [sodium arsenate co-treated with sodium arsenite co-treated with monomethylarsonic acid co-treated with Cacodylic Acid] results in decreased expression of AGR3 mRNA (PMID 34876320)
- [sodium arsenate co-treated with sodium arsenite co-treated with monomethylarsonic acid co-treated with Cacodylic Acid] results in decreased expression of AHDC1 mRNA (PMID 34876320)
- [sodium arsenate co-treated with sodium arsenite co-treated with monomethylarsonic acid co-treated with Cacodylic Acid] results in decreased expression of AK4 mRNA (PMID 34876320)
- [sodium arsenate co-treated with sodium arsenite co-treated with monomethylarsonic acid co-treated with Cacodylic Acid] results in increased expression of AKP3 mRNA (PMID 34876320)
- [sodium arsenate co-treated with sodium arsenite co-treated with monomethylarsonic acid co-treated with Cacodylic Acid] results in increased expression of AKR7A5 mRNA (PMID 34876320)
- [sodium arsenate co-treated with sodium arsenite co-treated with monomethylarsonic acid co-treated with Cacodylic Acid] results in increased expression of ALDOC mRNA (PMID 34876320)
- [sodium arsenate co-treated with sodium arsenite co-treated with monomethylarsonic acid co-treated with Cacodylic Acid] results in decreased expression of ALPK1 mRNA (PMID 34876320)
- [sodium arsenate co-treated with sodium arsenite co-treated with monomethylarsonic acid co-treated with Cacodylic Acid] results in increased expression of ANGPTL7 mRNA (PMID 34876320)
- [sodium arsenate co-treated with sodium arsenite co-treated with monomethylarsonic acid co-treated with Cacodylic Acid] results in increased expression of ANKRD1 mRNA (PMID 34876320)
- [sodium arsenate co-treated with sodium arsenite co-treated with monomethylarsonic acid co-treated with Cacodylic Acid] results in increased expression of ANKRD40CL mRNA (PMID 34876320)
- [sodium arsenate co-treated with sodium arsenite co-treated with monomethylarsonic acid co-treated with Cacodylic Acid] results in increased expression of ANXA8 mRNA (PMID 34876320)
- [sodium arsenate co-treated with sodium arsenite co-treated with monomethylarsonic acid co-treated with Cacodylic Acid] results in decreased expression of APOL7A mRNA (PMID 34876320)
- [sodium arsenate co-treated with sodium arsenite co-treated with monomethylarsonic acid co-treated with Cacodylic Acid] results in decreased expression of APOL9A mRNA (PMID 34876320)
- [sodium arsenate co-treated with sodium arsenite co-treated with monomethylarsonic acid co-treated with Cacodylic Acid] results in decreased expression of AREG mRNA (PMID 34876320)
- [sodium arsenate co-treated with sodium arsenite co-treated with monomethylarsonic acid co-treated with Cacodylic Acid] results in increased expression of ARHGAP15 mRNA (PMID 34876320)
- [sodium arsenate co-treated with sodium arsenite co-treated with monomethylarsonic acid co-treated with Cacodylic Acid] results in increased expression of ARHGAP25 mRNA (PMID 34876320)
- [sodium arsenate co-treated with sodium arsenite co-treated with monomethylarsonic acid co-treated with Cacodylic Acid] results in increased expression of ARHGAP30 mRNA (PMID 34876320)
- [sodium arsenate co-treated with sodium arsenite co-treated with monomethylarsonic acid co-treated with Cacodylic Acid] results in increased expression of ARHGAP45 mRNA (PMID 34876320)
- [sodium arsenate co-treated with sodium arsenite co-treated with monomethylarsonic acid co-treated with Cacodylic Acid] results in increased expression of ARHGAP8 mRNA (PMID 34876320)
- [sodium arsenate co-treated with sodium arsenite co-treated with monomethylarsonic acid co-treated with Cacodylic Acid] results in increased expression of ARHGDIB mRNA (PMID 34876320)
- [sodium arsenate co-treated with sodium arsenite co-treated with monomethylarsonic acid co-treated with Cacodylic Acid] results in decreased expression of ARHGEF38 mRNA (PMID 34876320)
- [sodium arsenate co-treated with sodium arsenite co-treated with monomethylarsonic acid co-treated with Cacodylic Acid] results in increased expression of ARL5C mRNA (PMID 34876320)
- [sodium arsenate co-treated with sodium arsenite co-treated with monomethylarsonic acid co-treated with Cacodylic Acid] results in decreased expression of ARL9 mRNA (PMID 34876320)
- [sodium arsenate co-treated with sodium arsenite co-treated with monomethylarsonic acid co-treated with Cacodylic Acid] results in increased expression of ASB14 mRNA (PMID 34876320)
- [sodium arsenate co-treated with sodium arsenite co-treated with monomethylarsonic acid co-treated with Cacodylic Acid] results in increased expression of ASB4 mRNA (PMID 34876320)
- [sodium arsenate co-treated with sodium arsenite co-treated with monomethylarsonic acid co-treated with Cacodylic Acid] results in increased expression of ASPRV1 mRNA (PMID 34876320)
- [sodium arsenate co-treated with sodium arsenite co-treated with monomethylarsonic acid co-treated with Cacodylic Acid] results in increased expression of ATCAYOS mRNA (PMID 34876320)
- [sodium arsenate co-treated with sodium arsenite co-treated with monomethylarsonic acid co-treated with Cacodylic Acid] results in decreased expression of ATF3 mRNA (PMID 34876320)
- [sodium arsenate co-treated with sodium arsenite co-treated with monomethylarsonic acid co-treated with Cacodylic Acid] results in increased expression of ATF7IP2 mRNA (PMID 34876320)
- [sodium arsenate co-treated with sodium arsenite co-treated with monomethylarsonic acid co-treated with Cacodylic Acid] results in increased expression of ATP10D mRNA (PMID 34876320)
- [sodium arsenate co-treated with sodium arsenite co-treated with monomethylarsonic acid co-treated with Cacodylic Acid] results in increased expression of ATP7B mRNA (PMID 34876320)
- [sodium arsenate co-treated with sodium arsenite co-treated with monomethylarsonic acid co-treated with Cacodylic Acid] results in decreased expression of B3GALT5 mRNA (PMID 34876320)
- [sodium arsenate co-treated with sodium arsenite co-treated with monomethylarsonic acid co-treated with Cacodylic Acid] results in increased expression of B3GNT5 mRNA (PMID 34876320)
- [sodium arsenate co-treated with sodium arsenite co-treated with monomethylarsonic acid co-treated with Cacodylic Acid] results in increased expression of BANK1 mRNA (PMID 34876320)
- [sodium arsenate co-treated with sodium arsenite co-treated with monomethylarsonic acid co-treated with Cacodylic Acid] results in decreased expression of BANP mRNA (PMID 34876320)
- [sodium arsenate co-treated with sodium arsenite co-treated with monomethylarsonic acid co-treated with Cacodylic Acid] results in decreased expression of BCORL1 mRNA (PMID 34876320)
- [sodium arsenate co-treated with sodium arsenite co-treated with monomethylarsonic acid co-treated with Cacodylic Acid] results in decreased expression of BFAR mRNA (PMID 34876320)
- [sodium arsenate co-treated with sodium arsenite co-treated with monomethylarsonic acid co-treated with Cacodylic Acid] results in increased expression of BHLHE41 mRNA (PMID 34876320)
- [sodium arsenate co-treated with sodium arsenite co-treated with monomethylarsonic acid co-treated with Cacodylic Acid] results in increased expression of BLK mRNA (PMID 34876320)
- [sodium arsenate co-treated with sodium arsenite co-treated with monomethylarsonic acid co-treated with Cacodylic Acid] results in decreased expression of BMAL1 mRNA (PMID 34876320)
- [sodium arsenate co-treated with sodium arsenite co-treated with monomethylarsonic acid co-treated with Cacodylic Acid] results in increased expression of BRI3BP mRNA (PMID 34876320)
- [sodium arsenate co-treated with sodium arsenite co-treated with monomethylarsonic acid co-treated with Cacodylic Acid] results in increased expression of BTK mRNA (PMID 34876320)
- [sodium arsenate co-treated with sodium arsenite co-treated with monomethylarsonic acid co-treated with Cacodylic Acid] results in increased expression of BTLA mRNA (PMID 34876320)
- [sodium arsenate co-treated with sodium arsenite co-treated with monomethylarsonic acid co-treated with Cacodylic Acid] results in increased expression of C1QTNF3 mRNA (PMID 34876320)
- [sodium arsenate co-treated with sodium arsenite co-treated with monomethylarsonic acid co-treated with Cacodylic Acid] results in decreased expression of C4BP mRNA (PMID 34876320)
- [sodium arsenate co-treated with sodium arsenite co-treated with monomethylarsonic acid co-treated with Cacodylic Acid] results in increased expression of CACNA1I mRNA (PMID 34876320)
- [sodium arsenate co-treated with sodium arsenite co-treated with monomethylarsonic acid co-treated with Cacodylic Acid] results in increased expression of CAMK1G mRNA (PMID 34876320)
- [sodium arsenate co-treated with sodium arsenite co-treated with monomethylarsonic acid co-treated with Cacodylic Acid] results in increased expression of CAPN3 mRNA (PMID 34876320)
- [sodium arsenate co-treated with sodium arsenite co-treated with monomethylarsonic acid co-treated with Cacodylic Acid] results in increased expression of CARD11 mRNA (PMID 34876320)
- [sodium arsenate co-treated with sodium arsenite co-treated with monomethylarsonic acid co-treated with Cacodylic Acid] results in increased expression of CARMIL2 mRNA (PMID 34876320)
- [sodium arsenate co-treated with sodium arsenite co-treated with monomethylarsonic acid co-treated with Cacodylic Acid] results in decreased expression of CATSPER4 mRNA (PMID 34876320)
- [sodium arsenate co-treated with sodium arsenite co-treated with monomethylarsonic acid co-treated with Cacodylic Acid] results in increased expression of CCDC122 mRNA (PMID 34876320)
- [sodium arsenate co-treated with sodium arsenite co-treated with monomethylarsonic acid co-treated with Cacodylic Acid] results in increased expression of CCDC162 mRNA (PMID 34876320)
- [sodium arsenate co-treated with sodium arsenite co-treated with monomethylarsonic acid co-treated with Cacodylic Acid] results in decreased expression of CCDC71L mRNA (PMID 34876320)
- [sodium arsenate co-treated with sodium arsenite co-treated with monomethylarsonic acid co-treated with Cacodylic Acid] results in increased expression of CCDC78 mRNA (PMID 34876320)
- [sodium arsenate co-treated with sodium arsenite co-treated with monomethylarsonic acid co-treated with Cacodylic Acid] results in increased expression of CCDC87 mRNA (PMID 34876320)
- [sodium arsenate co-treated with sodium arsenite co-treated with monomethylarsonic acid co-treated with Cacodylic Acid] results in increased expression of CCDC92B mRNA (PMID 34876320)
- [sodium arsenate co-treated with sodium arsenite co-treated with monomethylarsonic acid co-treated with Cacodylic Acid] results in increased expression of CCL22 mRNA (PMID 34876320)
- [sodium arsenate co-treated with sodium arsenite co-treated with monomethylarsonic acid co-treated with Cacodylic Acid] results in decreased expression of CCN1 mRNA (PMID 34876320)
- [sodium arsenate co-treated with sodium arsenite co-treated with monomethylarsonic acid co-treated with Cacodylic Acid] results in increased expression of CCR6 mRNA (PMID 34876320)
- [sodium arsenate co-treated with sodium arsenite co-treated with monomethylarsonic acid co-treated with Cacodylic Acid] results in increased expression of CCR7 mRNA (PMID 34876320)
- [sodium arsenate co-treated with sodium arsenite co-treated with monomethylarsonic acid co-treated with Cacodylic Acid] results in increased expression of CD180 mRNA (PMID 34876320)
- [sodium arsenate co-treated with sodium arsenite co-treated with monomethylarsonic acid co-treated with Cacodylic Acid] results in increased expression of CD2 mRNA (PMID 34876320)
- [sodium arsenate co-treated with sodium arsenite co-treated with monomethylarsonic acid co-treated with Cacodylic Acid] results in increased expression of CD22 mRNA (PMID 34876320)
- [sodium arsenate co-treated with sodium arsenite co-treated with monomethylarsonic acid co-treated with Cacodylic Acid] results in increased expression of CD28 mRNA (PMID 34876320)
- [sodium arsenate co-treated with sodium arsenite co-treated with monomethylarsonic acid co-treated with Cacodylic Acid] results in increased expression of CD37 mRNA (PMID 34876320)
- [sodium arsenate co-treated with sodium arsenite co-treated with monomethylarsonic acid co-treated with Cacodylic Acid] results in increased expression of CD40 mRNA (PMID 34876320)
- [sodium arsenate co-treated with sodium arsenite co-treated with monomethylarsonic acid co-treated with Cacodylic Acid] results in increased expression of CD46 mRNA (PMID 34876320)
- [sodium arsenate co-treated with sodium arsenite co-treated with monomethylarsonic acid co-treated with Cacodylic Acid] results in increased expression of CD5 mRNA (PMID 34876320)
- [sodium arsenate co-treated with sodium arsenite co-treated with monomethylarsonic acid co-treated with Cacodylic Acid] results in increased expression of CD52 mRNA (PMID 34876320)
- [sodium arsenate co-treated with sodium arsenite co-treated with monomethylarsonic acid co-treated with Cacodylic Acid] results in increased expression of CD53 mRNA (PMID 34876320)
- [sodium arsenate co-treated with sodium arsenite co-treated with monomethylarsonic acid co-treated with Cacodylic Acid] results in increased expression of CD55OS mRNA (PMID 34876320)
- [sodium arsenate co-treated with sodium arsenite co-treated with monomethylarsonic acid co-treated with Cacodylic Acid] results in increased expression of CD6 mRNA (PMID 34876320)
- [sodium arsenate co-treated with sodium arsenite co-treated with monomethylarsonic acid co-treated with Cacodylic Acid] results in increased expression of CD69 mRNA (PMID 34876320)
- [sodium arsenate co-treated with sodium arsenite co-treated with monomethylarsonic acid co-treated with Cacodylic Acid] results in increased expression of CD79A mRNA (PMID 34876320)
- [sodium arsenate co-treated with sodium arsenite co-treated with monomethylarsonic acid co-treated with Cacodylic Acid] results in increased expression of CD79B mRNA (PMID 34876320)
- [sodium arsenate co-treated with sodium arsenite co-treated with monomethylarsonic acid co-treated with Cacodylic Acid] results in increased expression of CD83 mRNA (PMID 34876320)
- [sodium arsenate co-treated with sodium arsenite co-treated with monomethylarsonic acid co-treated with Cacodylic Acid] results in increased expression of CD84 mRNA (PMID 34876320)
- [sodium arsenate co-treated with sodium arsenite co-treated with monomethylarsonic acid co-treated with Cacodylic Acid] results in increased expression of CD86 mRNA (PMID 34876320)
- [sodium arsenate co-treated with sodium arsenite co-treated with monomethylarsonic acid co-treated with Cacodylic Acid] results in decreased expression of CDC42EP2 mRNA (PMID 34876320)
- [sodium arsenate co-treated with sodium arsenite co-treated with monomethylarsonic acid co-treated with Cacodylic Acid] results in decreased expression of CDK3 mRNA (PMID 34876320)
- [sodium arsenate co-treated with sodium arsenite co-treated with monomethylarsonic acid co-treated with Cacodylic Acid] results in increased expression of CDKL1 mRNA (PMID 34876320)
- [sodium arsenate co-treated with sodium arsenite co-treated with monomethylarsonic acid co-treated with Cacodylic Acid] results in increased expression of CECR2 mRNA (PMID 34876320)
- [sodium arsenate co-treated with sodium arsenite co-treated with monomethylarsonic acid co-treated with Cacodylic Acid] results in increased expression of CES2F mRNA (PMID 34876320)
- [sodium arsenate co-treated with sodium arsenite co-treated with monomethylarsonic acid co-treated with Cacodylic Acid] results in increased expression of CES2G mRNA (PMID 34876320)
- [sodium arsenate co-treated with sodium arsenite co-treated with monomethylarsonic acid co-treated with Cacodylic Acid] results in increased expression of CFAP47 mRNA (PMID 34876320)
- [sodium arsenate co-treated with sodium arsenite co-treated with monomethylarsonic acid co-treated with Cacodylic Acid] results in decreased expression of CHAD mRNA (PMID 34876320)
- [sodium arsenate co-treated with sodium arsenite co-treated with monomethylarsonic acid co-treated with Cacodylic Acid] results in decreased expression of CHORDC1 mRNA (PMID 34876320)
- [sodium arsenate co-treated with sodium arsenite co-treated with monomethylarsonic acid co-treated with Cacodylic Acid] results in decreased expression of CHRNA9 mRNA (PMID 34876320)
- [sodium arsenate co-treated with sodium arsenite co-treated with monomethylarsonic acid co-treated with Cacodylic Acid] results in increased expression of CHST3 mRNA (PMID 34876320)
- [sodium arsenate co-treated with sodium arsenite co-treated with monomethylarsonic acid co-treated with Cacodylic Acid] results in increased expression of CIART mRNA (PMID 34876320)
- [sodium arsenate co-treated with sodium arsenite co-treated with monomethylarsonic acid co-treated with Cacodylic Acid] results in increased expression of CIITA mRNA (PMID 34876320)
- [sodium arsenate co-treated with sodium arsenite co-treated with monomethylarsonic acid co-treated with Cacodylic Acid] results in increased expression of CILP mRNA (PMID 34876320)
- [sodium arsenate co-treated with sodium arsenite co-treated with monomethylarsonic acid co-treated with Cacodylic Acid] results in increased expression of CIRBP mRNA (PMID 34876320)
- [sodium arsenate co-treated with sodium arsenite co-treated with monomethylarsonic acid co-treated with Cacodylic Acid] results in decreased expression of CLCA3A2 mRNA (PMID 34876320)
- [sodium arsenate co-treated with sodium arsenite co-treated with monomethylarsonic acid co-treated with Cacodylic Acid] results in increased expression of CLCA4B mRNA (PMID 34876320)
- [sodium arsenate co-treated with sodium arsenite co-treated with monomethylarsonic acid co-treated with Cacodylic Acid] results in increased expression of CLCF1 mRNA (PMID 34876320)
- [sodium arsenate co-treated with sodium arsenite co-treated with monomethylarsonic acid co-treated with Cacodylic Acid] results in decreased expression of CLEC2E mRNA (PMID 34876320)
- [sodium arsenate co-treated with sodium arsenite co-treated with monomethylarsonic acid co-treated with Cacodylic Acid] results in increased expression of CLEC2I mRNA (PMID 34876320)
- [sodium arsenate co-treated with sodium arsenite co-treated with monomethylarsonic acid co-treated with Cacodylic Acid] results in increased expression of CLEC7A mRNA (PMID 34876320)
- [sodium arsenate co-treated with sodium arsenite co-treated with monomethylarsonic acid co-treated with Cacodylic Acid] results in increased expression of CLU mRNA (PMID 34876320)
- [sodium arsenate co-treated with sodium arsenite co-treated with monomethylarsonic acid co-treated with Cacodylic Acid] results in increased expression of CNR2 mRNA (PMID 34876320)
- [sodium arsenate co-treated with sodium arsenite co-treated with monomethylarsonic acid co-treated with Cacodylic Acid] results in increased expression of COCH mRNA (PMID 34876320)
- [sodium arsenate co-treated with sodium arsenite co-treated with monomethylarsonic acid co-treated with Cacodylic Acid] results in decreased expression of COL11A2 mRNA (PMID 34876320)
- [sodium arsenate co-treated with sodium arsenite co-treated with monomethylarsonic acid co-treated with Cacodylic Acid] results in decreased expression of COL7A1 mRNA (PMID 34876320)
- [sodium arsenate co-treated with sodium arsenite co-treated with monomethylarsonic acid co-treated with Cacodylic Acid] results in increased expression of COLQ mRNA (PMID 34876320)
- [sodium arsenate co-treated with sodium arsenite co-treated with monomethylarsonic acid co-treated with Cacodylic Acid] results in increased expression of CORO1A mRNA (PMID 34876320)
- [sodium arsenate co-treated with sodium arsenite co-treated with monomethylarsonic acid co-treated with Cacodylic Acid] results in increased expression of COTL1 mRNA (PMID 34876320)
- [sodium arsenate co-treated with sodium arsenite co-treated with monomethylarsonic acid co-treated with Cacodylic Acid] results in decreased expression of CPSF4L mRNA (PMID 34876320)
- [sodium arsenate co-treated with sodium arsenite co-treated with monomethylarsonic acid co-treated with Cacodylic Acid] results in increased expression of CPXM1 mRNA (PMID 34876320)
- [sodium arsenate co-treated with sodium arsenite co-treated with monomethylarsonic acid co-treated with Cacodylic Acid] results in increased expression of CR2 mRNA (PMID 34876320)
- [sodium arsenate co-treated with sodium arsenite co-treated with monomethylarsonic acid co-treated with Cacodylic Acid] results in increased expression of CRPPA mRNA (PMID 34876320)
- [sodium arsenate co-treated with sodium arsenite co-treated with monomethylarsonic acid co-treated with Cacodylic Acid] results in increased expression of CRTAM mRNA (PMID 34876320)
- [sodium arsenate co-treated with sodium arsenite co-treated with monomethylarsonic acid co-treated with Cacodylic Acid] results in decreased expression of CRY1 mRNA (PMID 34876320)
- [sodium arsenate co-treated with sodium arsenite co-treated with monomethylarsonic acid co-treated with Cacodylic Acid] results in increased expression of CSRNP2 mRNA (PMID 34876320)
